MNXR149377: R05849

Reaction: ajmalicine = serpentine
Not balanced or not checked.
Compounds:
- ajmalicine (MNXM102409; chebi:142527), C21H25N2O3, charge 1, SMILES COC(=O)C1=CO[C@@H](C)[C@H]2C[NH+]3CCC4=C(NC5=CC=CC=C54)[C@@H]3C[C@H]12
- serpentine (MNXM12934; chebi:142531), C21H21N2O3, charge 1, SMILES COC(=O)C1=CO[C@@H](C)[C@H]2C[N+]3=CC=C4C5=CC=CC=C5NC4=C3C[C@H]12

The same reaction in each source database:
- ModelSEED rxn04081 (R05849): Ajmalicine = 4 H+ + Serpentine
